CI 972
organism not stated, Comparative Toxicogenomics Database, MeSH C070377

CI 972 results in decreased activity of protein:
- PNP (PMID 1530667)
